4-Fluorophenol (cpd15189) in ModelSEED biochemistry

formula C6H5FO, charge 0, mass 112.0; SMILES Oc1ccc(F)cc1; InChIKey RHMPLDJJXGPMEX-UHFFFAOYSA-N

KEGG C16485; MetaCyc CPD-18912

Formed in:
- NADH + O2 + H+ + Fluorobenzene => H2O + NAD + 4-Fluorophenol (rxn44806)
Consumed in:
- NADH + O2 + H+ + 4-Fluorophenol => H2O + NAD + 4-Fluorocatechol (rxn43030, EC 1.14.13.236)